Organism: Homo sapiens
Type: enzyme
EC: 4.1.3.4
Location: Mitochondrion matrix
General function: Involved in catalytic activity
Specific function: Key enzyme in ketogenesis (ketone body formation). Terminal step in leucine catabolism.
Domains: HMGL-like (PF00682)

## Reactions
reaction R01360 (experimental data)
reaction R08090 (experimental data)

## Pathways
(S)-3-hydroxy-3-methylglutaryl-CoA degradation; 2-Methyl-3-Hydroxybutryl CoA Dehydrogenase Deficiency (SMP00137); 3-Hydroxy-3-Methylglutaryl-CoA Lyase Deficiency (SMP00138); 3-hydroxyisobutyric acid dehydrogenase deficiency (SMP00521); 3-hydroxyisobutyric aciduria (SMP00522); 3-Methylcrotonyl Coa Carboxylase Deficiency Type I (SMP00237); 3-Methylglutaconic Aciduria Type I (SMP00139); 3-Methylglutaconic Aciduria Type III (SMP00140); 3-Methylglutaconic Aciduria Type IV (SMP00141); Beta-Ketothiolase Deficiency (SMP00173); Butanoate metabolism (map00650); Butyrate Metabolism (SMP00073); Isobutyryl-coa dehydrogenase deficiency (SMP00523); Isovaleric acidemia (SMP00524); Isovaleric Aciduria (SMP00238); Ketone Body Metabolism (SMP00071); Maple Syrup Urine Disease (SMP00199); Methylmalonate Semialdehyde Dehydrogenase Deficiency (SMP00384); Methylmalonic Aciduria (SMP00200); Peroxisome (map04146); Propionic Acidemia (SMP00236); Succinyl CoA: 3-ketoacid CoA transferase deficiency (SMP00569); Synthesis and degradation of ketone bodies (map00072); Valine, leucine and isoleucine degradation (map00280); Valine, leucine and isoleucine degradation (map00280)

## Associated metabolites
Acetoacetic acid; Acetyl-CoA; 3-Hydroxy-3-methylglutaryl-CoA; 3-Hydroxymethylglutaric acid; 3-Hydroxy-3-(4-methylpent-3-en-1-yl)glutaryl-CoA; 7-Methyl-3-oxo-6-octenoyl-CoA; Acetic acid

## Gene Ontology
Biological process: response to nutrient; acyl-CoA metabolic process; cellular lipid metabolic process; protein tetramerization; response to starvation; liver development; leucine catabolic process; embryo development; response to fatty acid; ketone body biosynthetic process; mitochondrion organization
Cellular component: mitochondrial matrix; peroxisome; mitochondrial inner membrane
Function: lyase activity; carbon-carbon lyase activity; oxo-acid-lyase activity; hydroxymethylglutaryl-coa lyase activity; catalytic activity
Molecular function: manganese ion binding; hydroxymethylglutaryl-CoA lyase activity; carboxylic acid binding; protein homodimerization activity; magnesium ion binding; fatty-acyl-CoA binding
Process: metabolic process

## References
PMID 15489334, PMID 19608861, PMID 8440722, PMID 8617516, PMID 12874287, PMID 15122894, PMID 16330550, PMID 8798725, PMID 9463337, PMID 9784232, PMID 11129331, PMID 12746442, PMID 16601870, PMID 17459752, PMID 19177531

Protein: Hydroxymethylglutaryl-CoA lyase, mitochondrial (gene HMGCL, UniProt P35914, HMDBP00009, locus 1p36.1-p35); also called 3-hydroxy-3-methylglutarate-CoA lyase, HL, HMG-CoA lyase